Organism: Escherichia coli K-12 MG1655
Source: EcoCyc 27.1

Reactions in order:
1. all holo-acyl carrier proteins + H2O => 4'-phosphopantetheine + all apo-acyl carrier proteins + H+ (EC 3.1.4.14)
   enzyme: acyl carrier protein phosphodiesterase, encoded by acpH (b0404); cofactors: Zn2+, Fe2+, Co2+, Mg2+, Mn2+; evidence: experimental, PMID 4290442, 16107329
   follows step 2
2. all apo-acyl carrier proteins + coenzyme A => adenosine 3',5'-bisphosphate + all holo-acyl carrier proteins + H+ (EC 2.7.8.7)
   enzyme: holo-[acyl carrier protein] synthase, encoded by acpT (b3475); evidence: experimental, PMID 8939709. Note: The acpT gene encodes a second holo-[acyl carrier protein] synthase. [PMID 10625633]
   enzyme: holo-[acyl-carrier-protein] synthase, encoded by acpS (b2563); cofactors: Mg2+; inhibited by acyl carrier protein, potassium chloride, ammonium sulfate; Km coenzyme A 9.3 µM, coenzyme A 50 µM, coenzyme A 150 µM; kcat coenzyme A 1 /s; evidence: experimental. Note: Holo-ACP synthase shows a Km of 50 micromolar for CoA and a Km of less than 1 micromolar for apo-ACP (which becomes inhibitory at higher concentrations, over 2 micromolar) [PMID 7559576]. The enzyme favors ACP substrates with greater negative charge in vitro, and it can utilize some analogs of CoA [PMID 9070424].  Holo-ACP synthase exhibits activity toward various exogenous substrates, including a spinach ACP substrate [PMID 2553397, 10092491], rat Type I fatty acid synthase ACP domain [PMID 9545424], Lactobacillus casei D-alanyl carrier protein (Dcp) [PMID 8682792], Rhizobium NodF [PMID 9604887], and Streptomyces spp. polyketide synthase ACPs that catalyze formation of a number of compounds with antibiotic activity such as oxytetracycline [PMID 9070424], tetracenomycin [PMID 9070424], granaticin [PMID 9070424, 9305965], frenolicin [PMID 9070424, 9305965], griseusin [PMID 9108302], and actinorhodin [PMID 9108302, 9305965]. Holo-ACP synthase also transfers various acylated moieties from acylated CoAs to polyketide synthase ACPs [PMID 9108302, 9305965].  Holo-ACP synthase has been purified using a denaturation and renaturation step [PMID 7559576].

Genes (6): acpH, acpT, acpS, entF, acpP, entB

The pathway described above is: acyl carrier protein metabolism

Identifier: PWY-6012
Synonyms: [acp] metabolism; ACP metabolism
Pathway class: Protein Modification

Summary:
All polyketide synthases, fatty-acid synthases and non-ribosomal peptide synthases require post-translational modification of their constituent acyl-carrier-protein (ACP) domains to become catalytically active. The inactive apo-proteins are converted into their active holo-forms by transfer of the 4'-phosphopantetheine moiety of coenzyme A to the side chain hydroxy group of a conserved serine residue in each ACP domain.

Removal of the 4-phosphopantetheinyl moiety from holo-ACP is carried out by EC 3.1.4.14, acyl carrier protein phosphodiesterase. The enzyme from E. coli has been characterized, and found not to be essential for growth. Its physiological role is unknown [PMID 16107329].
